NAD(+) biosynthesis in Mycolicibacterium gilvum (strain PYR-GCK) (Mycobacterium gilvum (strain PYR-GCK))

Class: Cofactor biosynthesis

Sub-pathway: deamido-NAD(+) from nicotinate D-ribonucleotide
Step 1 of 1: Probable nicotinate-nucleotide adenylyltransferase, gene nadD (Mflv_2653), UniProt A4T2H9, EC 2.7.7.18
  nicotinate beta-D-ribonucleotide + ATP + H(+) = deamido-NAD(+) + diphosphate [RHEA:22860]
  Evidence for the pathway: by sequence model

Sub-pathway: quinolinate from iminoaspartate
Step 1 of 1: Quinolinate synthase, gene nadA (Mflv_3619), UniProt A4T9M4, EC 2.5.1.72
  iminosuccinate + dihydroxyacetone phosphate => quinolinate + phosphate + 2 H2O + H(+) [RHEA:25888]
  Cofactors: [4Fe-4S] cluster
  Location: Cytoplasm
  Evidence for the pathway: by sequence model
